Pathway: urea degradation
Organism: Delftia acidovorans (strain DSM 14801 / SPH-1)

Class: Nitrogen metabolism

Sub-pathway: CO(2) and NH(3) from urea (urease route)
Step 1 of 1: Urease subunit gamma, gene ureA (Daci_1185), UniProt A9BUC7, EC 3.5.1.5
  urea + 2 H2O + H(+) = hydrogencarbonate + 2 NH4(+) [RHEA:20557]
  Location: Cytoplasm
  Evidence for the pathway: by sequence model
Step 1 of 1: Urease subunit alpha, gene ureC (Daci_1182), UniProt A9BUC4, EC 3.5.1.5
  urea + 2 H2O + H(+) = hydrogencarbonate + 2 NH4(+) [RHEA:20557]
  Cofactors: Ni cation
  Location: Cytoplasm
  Evidence for the pathway: by sequence model
